Warfarin
Rattus rattus, Comparative Toxicogenomics Database, MeSH D014859

Interactions in context:
- VKORC1 gene mutant form results in decreased susceptibility to Warfarin (PMID 20497562)
- VKORC1 gene polymorphism results in decreased susceptibility to Warfarin (PMID 19884975)
- VKORC1 protein affects the susceptibility to Warfarin (PMID 19884975, 20497562)
